Reaction: 5-Formyltetrahydrofolate <-> H2O + 5,10-Methenyltetrahydrofolate (SABIO-RK)
Pathways: One carbon pool by folate
KEGG Reaction: R02300
MetaNetX Reaction: MNXR153595
Rhea Reaction: 34770

Sus scrofa: methenyltetrahydrofolate cyclohydrolase (EC 3.5.4.9). Source: Methylenetetrahydrofolate dehydrogenase - methenyltetrahydrofolate cyclohydrolase - formyltetrahydrofolate synthetase from porcine liver: evidence to support a common dehydrogenase-cyclohydrolase site (PMID 6607769).
  5,10-Methenyltetrahydrofolate + H2O => 5-Formyltetrahydrofolate; tissue liver; inhibited by NADP+; rate law Uncompetitive inhibition; pH 7.3, 22 °C; concentration(5,10-Methenyltetrahydrofolate) 2.5e-05 to 0.0001 M, concentration(NADP+) 3.6e-05 to 0.000286 M, Ki(NADP+) 0.000109 M
  H2O + 5,10-Methenyltetrahydrofolate => 5-Formyltetrahydrofolate; tissue liver; inhibited by 3-Aminopyridine adenine dinucleotide phosphate; rate law Uncompetitive inhibition; pH 7.3, 22 °C; concentration(5,10-Methenyltetrahydrofolate) 2.5e-05 to 0.0001 M, Ki(3-Aminopyridine adenine dinucleotide phosphate) 1.1e-06 M, concentration(3-Aminopyridine adenine dinucleotide phosphate) 0 to 3.6e-06 M
  5,10-Methenyltetrahydrofolate + H2O => 5-Formyltetrahydrofolate; tissue liver; inhibited by Diethyl pyrocarbonate; concentration(Diethyl pyrocarbonate) 0.00015 to 0.0006 M, kinact 8 M^-1 s^-1
  5,10-Methenyltetrahydrofolate + H2O => 5-Formyltetrahydrofolate; tissue liver; concentration(Folate) 0 to 7e-05 M, Kd(Folate) 2.5e-05 M, concentration(5,10-Methenyltetrahydrofolate) 5.6e-05 M, Kd(NADP+) 4e-06 M, concentration(NADP+) 0 to 0.00012 M